Pyrimidine metabolism in Saccharomyces cerevisiae S288C
Subsystem of Smallbone2013 - Yeast metabolic model with modular rate law (BioModels BIOMD0000000472), a genome-scale metabolic model of Saccharomyces cerevisiae S288C. It holds 13 reactions.
The model assigns no subsystems; reactions are grouped by the KEGG pathway of their KEGG reaction, so a group may be only a fragment of its pathway.

reaction | equation | compartment | EC | gene rule | PMID
carbamoyl-phosphate synthase (glutamine-hydrolysing) | 2 ATP + bicarbonate + L-glutamine ⇌ 2 ADP + carbamoyl phosphate + L-glutamate + phosphate | cell | - | - | -
aspartate carbamoyltransferase | carbamoyl phosphate + L-aspartate ⇌ N-carbamoyl-L-aspartate + phosphate | cell | - | - | -
dihydroorotase | N-carbamoyl-L-aspartate ⇌ (S)-dihydroorotate | cell | - | - | -
nucleoside diphosphatase | CDP ⇌ CMP + phosphate | cell | - | - | -
nucleoside-diphosphate kinase (ATP:UDP) | ATP + UDP ⇌ ADP + UTP | cell | - | - | -
ribonucleoside-triphosphate reductase (UTP) | UTP + TRX1 ⇌ dUTP + TRX1 disulphide | cell | - | - | -
dUTP diphosphatase | dUTP ⇌ diphosphate + dUMP | cell | - | - | -
thymidylate synthase | 5,10-methylenetetrahydrofolate + dUMP ⇌ dihydrofolic acid + dTMP | cell | - | - | -
ribonucleotide reductase | CDP + TRX1 ⇌ dCDP + TRX1 disulphide | cell | - | - | -
thioredoxin reductase (NADPH) | NADPH + TRX1 disulphide ⇌ NADP(+) + TRX1 | cell | - | - | -
orotate phosphoribosyltransferase | orotate + PRPP ⇌ diphosphate + orotidine 5'-(dihydrogen phosphate) | cell | - | - | -
orotidine-5'-phosphate decarboxylase | orotidine 5'-(dihydrogen phosphate) ⇌ CO2 + UMP | cell | - | - | -
UMP kinase | ATP + UMP ⇌ ADP + UDP | cell | - | - | -